Organism: Homo sapiens
Source: miRTarBase
Content: experimentally tested microRNA to target interactions; genes are those of the organism named

Weak evidence from HITS-CLIP, PMID 19536157 (4):
PGD, SUSD5, CREB5, GJB7

Weak evidence from HITS-CLIP, PMID 21572407 (14):
ANG FAM47E-STBD1 IGF1R KIAA1671 KLHL23 LATS2 NCK2 PPP1R16B RARS2 ROCK2 SDK2 SLC25A12 SLC35F6 ZNF850

Weak evidence from HITS-CLIP, PMID 23313552 (9):
- C21orf58 (chromosome 21 open reading frame 58)
- C3orf36 (chromosome 3 putative open reading frame 36)
- CHST2 (carbohydrate sulfotransferase 2)
- GLRA3 (glycine receptor alpha 3)
- NKAPL (NFKB activating protein like)
- PAX4 (paired box 4)
- SLC43A3 (solute carrier family 43 member 3)
- SRD5A3 (steroid 5 alpha-reductase 3)
- TACR3 (tachykinin receptor 3)

Weak evidence from HITS-CLIP, PMID 23824327 (67):
- ACSM2B (acyl-CoA synthetase medium chain family member 2B)
- AFF3 (ALF transcription elongation factor 3)
- AMOTL1 (angiomotin like 1)
- ANO8 (anoctamin 8)
- ASTN2 (astrotactin 2)
- ATMIN (ATM interactor)
- CAMK2N1 (calcium/calmodulin dependent protein kinase II inhibitor 1)
- CAMK4 (calcium/calmodulin dependent protein kinase IV)
- CCDC160 (coiled-coil domain containing 160)
- CD28 (CD28 molecule)
- CD40LG (CD40 ligand)
- CDIN1 (CDAN1 interacting nuclease 1)
- CHRDL1 (chordin like 1)
- CISD3 (CDGSH iron sulfur domain 3)
- CNGA4 (cyclic nucleotide gated channel subunit alpha 4)
- CPPED1 (calcineurin like phosphoesterase domain containing 1)
- CRISPLD2 (cysteine rich secretory protein LCCL domain containing 2)
- DDHD1 (DDHD domain containing 1)
- DNAJC6 (DnaJ heat shock protein family (Hsp40) member C6)
- EEA1 (early endosome antigen 1)
- EIF2AK2 (eukaryotic translation initiation factor 2 alpha kinase 2)
- ELFN1 (extracellular leucine rich repeat and fibronectin type III domain containing 1)
- EN2 (engrailed homeobox 2)
- FAM163A (family with sequence similarity 163 member A)
- FAXC (failed axon connections homolog, metaxin like GST domain containing)
- GABRB2 (gamma-aminobutyric acid type A receptor subunit beta2)
- GLP1R (glucagon like peptide 1 receptor)
- GLYR1 (glyoxylate reductase 1 homolog)
- GRK3 (G protein-coupled receptor kinase 3)
- IFFO2 (intermediate filament family orphan 2)
- IGF1 (insulin like growth factor 1)
- IL1RAPL1 (interleukin 1 receptor accessory protein like 1)
- KCNQ3 (potassium voltage-gated channel subfamily Q member 3)
- KIAA1549L (KIAA1549 like)
- LHFPL6 (LHFPL tetraspan subfamily member 6)
- LRRC40 (leucine rich repeat containing 40)
- LRRTM2 (leucine rich repeat transmembrane neuronal 2)
- MPEG1 (macrophage expressed 1)
- MTHFD1 (methylenetetrahydrofolate dehydrogenase, cyclohydrolase and formyltetrahydrofolate synthetase 1)
- MYO1F (myosin IF)
- NLK (nemo like kinase)
- NRXN1 (neurexin 1)
- OCIAD2 (OCIA domain containing 2)
- P3H2 (prolyl 3-hydroxylase 2)
- PHLDA3 (pleckstrin homology like domain family A member 3)
- PPID (peptidylprolyl isomerase D)
- RAB3C (RAB3C, member RAS oncogene family)
- RPH3A (rabphilin 3A)
- RPSA2 (ribosomal protein SA 2)
- SAMD9L (sterile alpha motif domain containing 9 like)
- SH3TC2 (SH3 domain and tetratricopeptide repeats 2)
- SIM1 (SIM bHLH transcription factor 1)
- SLC2A6 (solute carrier family 2 member 6)
- SLC31A1 (solute carrier family 31 member 1)
- SLITRK3 (SLIT and NTRK like family member 3)
- SPRY4 (sprouty RTK signaling antagonist 4)
- STOX2 (storkhead box 2)
- TBC1D16 (TBC1 domain family member 16)
- TIPRL (TOR signaling pathway regulator)
- TNFAIP8 (TNF alpha induced protein 8)
- TNR (tenascin R)
- TTLL7 (tubulin tyrosine ligase like 7)
- TXNL4B (thioredoxin like 4B)
- WNT4 (Wnt family member 4)
- ZDHHC15 (zDHHC palmitoyltransferase 15)
- ZDHHC20 (zDHHC palmitoyltransferase 20)
- ZNF382 (zinc finger protein 382)

Weak evidence from HITS-CLIP, PMID 24906430 (85):
- ZRANB1 (zinc finger RANBP2-type containing 1)
- CNTF (ciliary neurotrophic factor)
- CYLC2 (cylicin 2)
- MBNL3 (muscleblind like splicing regulator 3)
- CYP7B1 (cytochrome P450 family 7 subfamily B member 1)
- ZNF860 (zinc finger protein 860)
- KCNIP3 (potassium voltage-gated channel interacting protein 3)
- CHST11 (carbohydrate sulfotransferase 11)
- ZEB1 (zinc finger E-box binding homeobox 1)
- ADAT2 (adenosine deaminase tRNA specific 2)
- GLRA2 (glycine receptor alpha 2)
- CDK15 (cyclin dependent kinase 15)
- TNS4 (tensin 4)
- CLIC6 (CLIC family member 6)
- HS6ST3 (heparan sulfate 6-O-sulfotransferase 3)
- TRIOBP (TRIO and F-actin binding protein)
- ZBTB20 (zinc finger and BTB domain containing 20)
- SPN (sialophorin)
- LYRM7 (LYR motif containing 7)
- SSX2B (SSX family member 2B)
- DIPK1C (divergent protein kinase domain 1C)
- TSC22D2 (TSC22 domain family member 2)
- SNX2 (sorting nexin 2)
- GFRA1 (GDNF family receptor alpha 1)
- BCAS1 (brain enriched myelin associated protein 1)
- MATCAP1 (microtubule associated tyrosine carboxypeptidase 1)
- NMNAT2 (nicotinamide nucleotide adenylyltransferase 2)
- BDH1 (3-hydroxybutyrate dehydrogenase 1)
- PTCHD1 (patched domain containing 1)
- SYNPO (synaptopodin)
- BUB1 (BUB1 mitotic checkpoint serine/threonine kinase)
- ARHGEF9 (Cdc42 guanine nucleotide exchange factor 9)
- MARCHF4 (membrane associated ring-CH-type finger 4)
- PPP2R1B (protein phosphatase 2 scaffold subunit Abeta)
- DNAJC15 (DnaJ heat shock protein family (Hsp40) member C15)
- C12orf60 (chromosome 12 open reading frame 60)
- SSX2 (SSX family member 2)
- PYGO1 (pygopus family PHD finger 1)
- RALGAPB (Ral GTPase activating protein non-catalytic subunit beta)
- MAPK10 (mitogen-activated protein kinase 10)
- CARNS1 (carnosine synthase 1)
- LPP (LIM domain containing preferred translocation partner in lipoma)
- ITGA11 (integrin subunit alpha 11)
- BNC2 (basonuclin zinc finger protein 2)
- JAKMIP2 (janus kinase and microtubule interacting protein 2)
- CCDC32 (coiled-coil domain containing 32)
- SON (SON DNA and RNA binding protein)
- PRKCB (protein kinase C beta)
- NCDN (neurochondrin)
- TGFBR2 (transforming growth factor beta receptor 2)
- PPY (pancreatic polypeptide)
- DRC8 (dynein regulatory complex subunit 8)
- REEP5 (receptor accessory protein 5)
- EP300 (EP300 lysine acetyltransferase)
- NHSL2 (NHS like 2)
- KCNQ5 (potassium voltage-gated channel subfamily Q member 5)
- THRA (thyroid hormone receptor alpha)
- BTBD9 (BTB domain containing 9)
- ACVR2B (activin A receptor type 2B)
- CD93 (CD93 molecule)
- MITF (melanocyte inducing transcription factor)
- ARRB1 (arrestin beta 1)
- STXBP6 (syntaxin binding protein 6)
- UBLCP1 (ubiquitin like domain containing CTD phosphatase 1)
- XRCC1 (X-ray repair cross complementing 1)
- TREML2 (triggering receptor expressed on myeloid cells like 2)
- SSX5 (SSX family member 5)
- CDH12 (cadherin 12)
- NR2E1 (nuclear receptor subfamily 2 group E member 1)
- TMEM130 (transmembrane protein 130)
- SEPTIN6 (septin 6)
- ONECUT3 (one cut homeobox 3)
- GIMAP1 (GTPase, IMAP family member 1)
- SATB1 (SATB homeobox 1)
- FGF14 (fibroblast growth factor 14)
- SBK1 (SH3 domain binding kinase 1)
- MCM8 (minichromosome maintenance 8 homologous recombination repair factor)
- HPS3 (HPS3 biogenesis of lysosomal organelles complex 2 subunit 1)
- PLSCR1 (phospholipid scramblase 1)
- ZNF529 (zinc finger protein 529)
- DRC5 (dynein regulatory complex subunit 5)
- FAM117B (family with sequence similarity 117 member B)
- GLI2 (GLI family zinc finger 2)
- DCAKD (dephospho-CoA kinase domain containing)
- CDH6 (cadherin 6)

Weak evidence from HITS-CLIP, PMID 27418678 (47):
- APBA1 (amyloid beta precursor protein binding family A member 1)
- APRG1 (APRG1 tumor suppressor candidate)
- CLPB (ClpB family mitochondrial disaggregase)
- COA7 (cytochrome c oxidase assembly factor 7)
- DNAJC10 (DnaJ heat shock protein family (Hsp40) member C10)
- EFHC2 (EF-hand domain containing 2)
- EFNB1 (ephrin B1)
- EOGT (EGF domain specific O-linked N-acetylglucosamine transferase)
- ERP27 (endoplasmic reticulum protein 27)
- ERVMER34-1 (endogenous retrovirus group MER34 member 1, envelope)
- FBRSL1 (fibrosin like 1)
- FOXN3 (forkhead box N3)
- GNE (glucosamine (UDP-N-acetyl)-2-epimerase/N-acetylmannosamine kinase)
- INHBA (inhibin subunit beta A)
- KCNB1 (potassium voltage-gated channel subfamily B member 1)
- KCNK10 (potassium two pore domain channel subfamily K member 10)
- KIF1B (kinesin family member 1B)
- KLF7 (KLF transcription factor 7)
- LRP2BP (LRP2 binding protein)
- LRTM2 (leucine rich repeat transmembrane protein 2)
- MAF (MAF bZIP transcription factor)
- MAP2 (microtubule associated protein 2)
- MAP3K2 (mitogen-activated protein kinase kinase kinase 2)
- MNT (MAX network transcriptional repressor)
- MX2 (MX dynamin like GTPase 2)
- MYO5A (myosin VA)
- NDUFB5 (NADH:ubiquinone oxidoreductase subunit B5)
- NOS1 (nitric oxide synthase 1)
- OXTR (oxytocin receptor)
- PDGFC (platelet derived growth factor C)
- PNP (purine nucleoside phosphorylase)
- RSPO1 (R-spondin 1)
- SCN1A (sodium voltage-gated channel alpha subunit 1)
- SERINC1 (serine incorporator 1)
- SMAD4 (SMAD family member 4)
- SMIM21 (small integral membrane protein 21)
- ST18 (ST18 C2H2C-type zinc finger transcription factor)
- TBCK (TBC1 domain containing kinase)
- TLR5 (toll like receptor 5)
- TMEM151B (transmembrane protein 151B)
- TRARG1 (trafficking regulator of GLUT4 (SLC2A4) 1 (gene/pseudogene))
- UBE2E3 (ubiquitin conjugating enzyme E2 E3)
- ZC3H12D (zinc finger CCCH-type containing 12D)
- ZNF551 (zinc finger protein 551)
- ZNF618 (zinc finger protein 618)
- ZNF738 (zinc finger protein 738)
- ZNF774 (zinc finger protein 774)

Weak evidence from HITS-CLIP, PMID 28735896 (1):
LAD1

Weak evidence from PAR-CLIP, HITS-CLIP, PMID 21572407 (26):
AMER1 ARHGAP42 ASH1L ATP7A CDON CHORDC1 CYP4V2 HHIP LDHAL6A MARCHF3 MMADHC OSBPL9 PAX5 PLAG1 PLEKHM3 POT1 RGS4 RRAGC SERTM1 SMAD9 SSPN TAOK1 TMEM47 TRIM42 TRMO
ZHX3

Weak evidence from PAR-CLIP, PMID 20371350 (27):
KCNJ6 FLVCR1 PLAAT3 NCAN ZNF655 DCAF8 SHH CASZ1 FHL2 PAG1 ZNF134 RGS5 G6PC1 TRAF3 RNF152 ZFHX2 DOCK1 KANSL1L PCDH11X SLC7A11 ARF1 SIGMAR1 PGBD4 DMD FZD5
SLC23A1 FOXG1

Weak evidence from PAR-CLIP, PMID 21572407 (40):
- ABI2 (abl interactor 2)
- APOL6 (apolipoprotein L6)
- AR (androgen receptor)
- BRWD3 (bromodomain and WD repeat domain containing 3)
- CALHM5 (calcium homeostasis modulator family member 5)
- CBX1 (chromobox 1)
- CCSER2 (coiled-coil serine rich protein 2)
- CHIC1 (cysteine rich hydrophobic domain 1)
- CTSE (cathepsin E)
- DMTF1 (cyclin D binding myb like transcription factor 1)
- EDA2R (ectodysplasin A2 receptor)
- FGFRL1 (fibroblast growth factor receptor like 1)
- FREM2 (FRAS1 related extracellular matrix 2)
- GIMAP7 (GTPase, IMAP family member 7)
- GPBP1L1 (GC-rich promoter binding protein 1 like 1)
- GXYLT2 (glucoside xylosyltransferase 2)
- HMGN3 (high mobility group nucleosomal binding domain 3)
- IGLON5 (IgLON family member 5)
- IRS1 (insulin receptor substrate 1)
- KATNAL1 (katanin catalytic subunit A1 like 1)
- KLF6 (KLF transcription factor 6)
- LINC00955 (long independently transcribed non-coding RNA 955)
- MXD1 (MAX dimerization protein 1)
- MYLK3 (myosin light chain kinase 3)
- NDFIP2 (Nedd4 family interacting protein 2)
- NKIRAS2 (NFKB inhibitor interacting Ras like 2)
- PCDH11Y (protocadherin 11 Y-linked)
- PLCB1 (phospholipase C beta 1)
- PLP1 (proteolipid protein 1)
- PPP1CC (protein phosphatase 1 catalytic subunit gamma)
- PROX1 (prospero homeobox 1)
- RHOC (ras homolog family member C)
- SNAP29 (synaptosome associated protein 29)
- SPPL3 (signal peptide peptidase like 3)
- TBX4 (T-box transcription factor 4)
- TMTC3 (transmembrane O-mannosyltransferase targeting cadherins 3)
- TRAF5 (TNF receptor associated factor 5)
- TUB (TUB bipartite transcription factor)
- VAMP4 (vesicle associated membrane protein 4)
- VSNL1 (visinin like 1)

Weak evidence from PAR-CLIP, PMID 22012620 (15):
ABHD15, ARHGAP35, BMPR1A, ELOVL6, ESCO2, GPR173, INVS, KLF13, MTRNR2L11, NAV1, OLR1, PFN1, PORCN, PSAT1, TRIM13

Weak evidence from PAR-CLIP, PMID 22100165 (6):
- ARFGEF3 (ARFGEF family member 3)
- CASS4 (Cas scaffold protein family member 4)
- CCDC88C (coiled-coil and HOOK domain protein 88C)
- KCNN3 (potassium calcium-activated channel subfamily N member 3)
- LMOD3 (leiomodin 3)
- ZNF264 (zinc finger protein 264)

Weak evidence from PAR-CLIP, PMID 23446348 (84):
- CHAF1B (chromatin assembly factor 1 subunit B)
- EFCAB11 (EF-hand calcium binding domain 11)
- SRGAP2 (SLIT-ROBO Rho GTPase activating protein 2)
- UGT2B4 (UDP glucuronosyltransferase family 2 member B4)
- TMEM106B (transmembrane protein 106B)
- CFL2 (cofilin 2)
- PLXDC2 (plexin domain containing 2)
- BRI3BP (BRI3 binding protein)
- CNTNAP5 (contactin associated protein family member 5)
- UBN2 (ubinuclein 2)
- XRCC3 (X-ray repair cross complementing 3)
- NELL2 (neural EGFL like 2)
- E2F8 (E2F transcription factor 8)
- CSRNP3 (cysteine and serine rich nuclear protein 3)
- ENTHD1 (ENTH domain containing 1)
- USP25 (ubiquitin specific peptidase 25)
- DOCK7 (dedicator of cytokinesis 7)
- EHD3 (EH domain containing 3)
- POPDC1 (popeye domain cAMP effector 1)
- DUSP7 (dual specificity phosphatase 7)
- SEC23IP (SEC23 interacting protein)
- SLC2A12 (solute carrier family 2 member 12)
- MON1B (MON1 vesicular trafficking associated B)
- CABP4 (calcium binding protein 4)
- PLEKHA6 (pleckstrin homology domain containing A6)
- CALM1 (calmodulin 1)
- PDRG1 (p53 and DNA damage regulated 1)
- GLRX2 (glutaredoxin 2)
- RNF11 (ring finger protein 11)
- CYGB (cytoglobin)
- LHFPL5 (LHFPL tetraspan subfamily member 5)
- NLGN4X (neuroligin 4 X-linked)
- WDR72 (WD repeat domain 72)
- PDE10A (phosphodiesterase 10A)
- CREB3L2 (cAMP responsive element binding protein 3 like 2)
- ACTG1 (actin gamma 1)
- RUNX1T1 (RUNX1 partner transcriptional co-repressor 1)
- SLC35E3 (solute carrier family 35 member E3)
- GRIN2B (glutamate ionotropic receptor NMDA type subunit 2B)
- CDKL1 (cyclin dependent kinase like 1)
- STARD8 (StAR related lipid transfer domain containing 8)
- EPHA5 (EPH receptor A5)
- CALML4 (calmodulin like 4)
- SV2B (synaptic vesicle glycoprotein 2B)
- PHF7 (PHD finger protein 7)
- BRCC3 (BRCA1/BRCA2-containing complex subunit 3)
- CREBRF (CREB3 regulatory factor)
- LSM14A (LSM14A mRNA processing body assembly factor)
- LDLR (low density lipoprotein receptor)
- PCDH10 (protocadherin 10)
- ASB11 (ankyrin repeat and SOCS box containing 11)
- CLEC2D (C-type lectin domain family 2 member D)
- AMD1 (adenosylmethionine decarboxylase 1)
- PAPSS2 (3'-phosphoadenosine 5'-phosphosulfate synthase 2)
- SF3B3 (splicing factor 3b subunit 3)
- NLGN3 (neuroligin 3)
- GTF2H1 (general transcription factor IIH subunit 1)
- CYP4F11 (cytochrome P450 family 4 subfamily F member 11)
- NEXMIF (neurite extension and migration factor)
- BTBD19 (BTB domain containing 19)
- TRIM2 (tripartite motif containing 2)
- THSD7A (thrombospondin type 1 domain containing 7A)
- SOX5 (SRY-box transcription factor 5)
- MIPOL1 (mirror-image polydactyly 1)
- STN1 (STN1 subunit of CST complex)
- PURA (purine rich element binding protein A)
- CEP104 (centrosomal protein 104)
- KCNK12 (potassium two pore domain channel subfamily K member 12)
- GHITM (growth hormone inducible transmembrane protein)
- CRKL (CRK like proto-oncogene, adaptor protein)
- IL6ST (interleukin 6 cytokine family signal transducer)
- AKAP12 (A-kinase anchoring protein 12)
- KCNJ3 (potassium inwardly rectifying channel subfamily J member 3)
- ABHD13 (abhydrolase domain containing 13)
- DBT (dihydrolipoamide branched chain transacylase E2)
- ABHD18 (abhydrolase domain containing 18)
- PALM2AKAP2 (PALM2 and AKAP2 fusion)
- NT5DC1 (5'-nucleotidase domain containing 1)
- DOK6 (docking protein 6)
- ETV6 (ETS variant transcription factor 6)
- MAN1A2 (mannosidase alpha class 1A member 2)
- KAT6A (lysine acetyltransferase 6A)
- MAP7D1 (MAP7 domain containing 1)
- RBBP9 (RB binding protein 9, serine hydrolase)

Weak evidence from PAR-CLIP, PMID 23592263 (20):
- BCL7B (BAF chromatin remodeling complex subunit BCL7B)
- CCND1 (cyclin D1)
- CCNT1 (cyclin T1)
- COLGALT1 (collagen beta(1-O)galactosyltransferase 1)
- DPYSL5 (dihydropyrimidinase like 5)
- DUSP18 (dual specificity phosphatase 18)
- E2F3 (E2F transcription factor 3)
- FAM177A1 (family with sequence similarity 177 member A1)
- FRK (fyn related Src family tyrosine kinase)
- IFITM1 (interferon induced transmembrane protein 1)
- INSIG2 (insulin induced gene 2)
- MGRN1 (mahogunin ring finger 1)
- PEX26 (peroxisomal biogenesis factor 26)
- RASAL2 (RAS protein activator like 2)
- SACK1C (scaffolding CK1 anchoring protein C)
- SH3PXD2A (SH3 and PX domains 2A)
- SLC9A1 (solute carrier family 9 member A1)
- SPATA6 (spermatogenesis associated 6)
- VPS36 (vacuolar protein sorting 36 homolog)
- ZSWIM1 (zinc finger SWIM-type containing 1)

Weak evidence from PAR-CLIP, PMID 24398324 (1):
- USF3 (upstream transcription factor family member 3)

Weak evidence from PAR-CLIP, PMID 26701625 (7):
- PPARD (peroxisome proliferator activated receptor delta)
- EIF2S3 (eukaryotic translation initiation factor 2 subunit gamma)
- MYH9 (myosin heavy chain 9)
- NACC1 (nucleus accumbens associated 1)
- NKD1 (NKD inhibitor of Wnt signaling pathway 1)
- MBD3 (methyl-CpG binding domain protein 3)
- POLR2E (RNA polymerase II, I and III subunit E)

Weak evidence from PAR-CLIP, PMID 27292025 (5):
DCAF12, HMGN2, LMBR1, TMEM184B, ZNF394

microRNA: hsa-miR-6867-5p
